Caption: Carotenoid biosynthetic pathway in higher plants. Genes with expression levels studied are in bold letters. GAP, D-glyceraldehyde 3-phosphate; DXS, 1-deoxy-D-xylulose 5-phosphate-synthase; DXR, DXP reductoisomerase; HMBPP, (E)-4-hydroxy-3-methylbut-2-enyl diphosphate; IDS, isopentenyl pyrophosphate synthase; IPP, isopentenyl pyrophosphate; DMAPP, dimethylallyl diphosphate; IDI, isopentenyl pyrophosphate isomerase; GGPS, geranylgeranyl diphosphate synthase; GGPP, geranylgeranyl diphosphate; PSY1, phytoene synthase; PDS, phytoene desaturase; ZDS, ζ-carotene desaturase; CRTISO, carotene isomerase; ZISO, ζ-carotene isomerase; LCYE, lycopene ε-cyclase; LCYB, lycopene β-cyclase; CYCB, chromoplast-specific lycopene β-cyclase; BCH, β-carotene hydroxylase; ECH, ε-carotene hydroxylase; ZEP, zeaxanthin epoxidase; VDE, violaxanthin de-epoxidase; NSY, neoxanthin synthase; NCED, 9-cis-epoxycarotenoid dioxygenase.
Paper: Plastid structure and carotenogenic gene expression in red- and white-fleshed loquat (Eriobotrya japonica) fruits. Xiumin Fu, et al. J Exp Bot. 2012 Jan;63(1):341-354. PMC3245473, F1
Pathway figure: Carotenoid biosynthetic pathway in higher plants
